Reaction: NADH (MNXM10) + (2E)-3-(3-hydroxyphenyl)prop-2-enoate (MNXM1107995) + 2 H(+) (MNXM1) + O2 (MNXM735438) = caffeic acid (MNXM1370996) + NAD(+) (MNXM8) + H2O (WATER)
Mass and charge balanced.

The same reaction in each source database:
- BiGG: 2,3-dihydroxicinnamic acid + H2O H2O + Nicotinamide adenine dinucleotide = 3-hydroxycinnamic acid + H+ + Nicotinamide adenine dinucleotide - reduced + O2 O2
- VMH: O2 + h + Nicotinamide adenine dinucleotide - reduced + 3-hydroxycinnamic acid => Water + Nicotinamide adenine dinucleotide + 2,3-dihydroxicinnamic acid

Names: 3-hydroxycinnamate hydroxylase; 3-(3-hydroxy-phenyl)propanoic acid hydroxylase
EC numbers: 1.14.13.127 (3-(3-hydroxy-phenyl)propanoic acid hydroxylase)
Source identifiers: BiGG 3HCINNMH, VMH 3HCINNMH
MetaNetX MNXR152643
